Retrospective clinical trial experimentally validates glioblastoma genome-wide pattern of DNA copy-number alterations predictor of survival
Retrospective clinical trial experimentally validates glioblastoma genome-wide pattern of DNA copy-number alterations predictor of survival. Sri Priya Ponnapalli, et al. APL Bioeng. 2020 Jun;4(2):026106. PMC7229984, F1

The genome-wide GBM pattern encodes human normal-to-tumor cell transformation via the Ras, Shh, and Notch pathways and includes most changes in chromosome numbers and focal CNAs that were known and at least as many that were unrecognized in GBM prior to its discovery. The genotype that the GBM pattern represents is depicted in a diagram of the WGS technology-filled in Notch pathway (yellow) in addition to the Agilent and Affymetrix microarray-described Ras and Shh pathways, including CNAs unrecognized in GBM prior to the discovery of the pattern (violet) and, among them, biochemically putative drug targets that are predicted to be correlated with survival (light blue). Shown are amplifications (red) and deletions (green) of genes and transcript variants (rectangles), either GBM- and LGA-shared (black) or GBM-specific (blue), and relationships that directly or indirectly lead to increased (arrows) or decreased (bars) activities of the genes and transcripts, the tumor suppressor proteins p53, Rb, and Ptch1, and the oncoproteins Notch1, Notch2, and the hominin-specific Notch2nl (circles).

Candidate Homo sapiens genes, from OCR of the figure and alias matching: SHH, EGFR, FRS2, PSENEN, METTL2A, DLL3, JAG1, PTCH1, AKT3, PTEN, SMO, CDK4, MDM2, CSNK1E, SUFU, NBPF14, MDM4, GLI1, KDM5A, GLI3, TLK2, CCNE1
